Protein lysine acetylation levels are upregulated in multiple mitochondrial energy metabolic pathways in the failing heart
SIRT3 deficiency impairs mitochondrial bioenergetics via hyperacetylation of TCA cycle enzymes in chronic heart failure. Yichen Liao, et al. J Transl Med. 2026;24(NA). PMC13101153, F3

Protein lysine acetylation levels are upregulated in multiple mitochondrial energy metabolic pathways in the failing heart. Lysine-acetylated proteins (circles labeled with protein symbols) identified via mass spectrometry from three major mitochondrial pathways—β-oxidation, tricarboxylic acid (TCA) cycle, and electron transport chain (ETC)—in TAC and Sham samples (n = 3/group). Specific acetylation sites are indicated in parentheses. Acetylation changes are color-coded: red for increased and blue for decreased acetylation in TAC versus Sham

Text mining of the figure suggests these Homo sapiens genes: ECI1, CS, ACAT1, FH, IDH3A, SDHA, NDUFA10, NDUFV2, NDUFV1, ATP5PO, ATP5PD, ATP5F1A
